MNXR203200: reaction in the MetaNetX namespace

Reaction: cyclo(L-Trp-L-Trp) (MNXM1412206) + 2 H2O (WATER) = 2 L-tryptophan (MNXM741553)
Mass and charge balanced.

The same reaction in each source database:
- Rhea 80527: 2 L-tryptophan = cyclo(L-Trp-L-Trp) + 2 H2O
